Possible Homo sapiens genes, matched automatically to the figure's text: MAP2K7, MAP3K11, MAPK8IP2, MAP3K3, MAP3K12, MAPK8IP1, MAPK9, MAP3K5, MAPK8IP3, MAPK10, MAPK8

Caption: Scheme for the MKK7-dependent JNK pathway. (A) Domain mapping of the MKK7 protein. (B) Schematic illustration of the MKK-dependent JNK pathway, which is activated by the phosphorylation of two residues in the kinase/catalytic domain (Ser and Thr for MKK7; Thr and Tyr for JNK).CD, common docking domain; D, docking domain; DVD, domain of versatile docking; P, phosphorylation site.
Paper: MKK7, the essential regulator of JNK signaling involved in cancer cell survival: a newly emerging anticancer therapeutic target. Jae Gwang Park, et al. Ther Adv Med Oncol. 2019;11:1758835919875574. PMC6759727, Figure 1
Pathway figure: Scheme for the MKK7-dependent JNK pathway
